Pemetrexed Induced Thymidylate Synthase Inhibition in Non-Small Cell Lung Cancer Patients: A Pilot Study with 3′-Deoxy-3′-[18F]fluorothymidine Positron Emission Tomography
Pemetrexed Induced Thymidylate Synthase Inhibition in Non-Small Cell Lung Cancer Patients: A Pilot Study with 3′-Deoxy-3′-[18F]fluorothymidine Positron Emission Tomography. Virginie Frings, et al. PLoS One. 2013;8(5):e63705. PMC3663749, Figure 1

18F-FLT is not incorporated into DNA, as shown by the dotted arrow. Abbreviations: ENT, Equilibrative Nucleoside Transporter; TMP, Thymidine Monophosphate; TDP, Thymidine Diphosphate; TTP, Thymidine Triphospate; dNT, deoxyribonucleotidase.
